Pathway figure: Matrix Formalism to Describe Functional States of Transcriptional Regulatory Systems
Paper: Matrix Formalism to Describe Functional States of Transcriptional Regulatory Systems. Erwin P Gianchandani, et al. PLoS Comput Biol. 2006 Aug;2(8):e101. PMC1534074, F8

Caption: The expression (i.e., functional) states for two different environments, as generated by extreme pathway analysis of R*, are presented.(A) The expression states for the environment in which all metabolites are present are shown. In this environment, a total of 42 extreme pathways exist leading to the activation or inactivation of the genes within the TRS.(B) The expression states for the environment in which all metabolites are absent are shown. In this environment, a total of 62 extreme pathways exist leading to the activation or inactivation of the genes within the TRS. As a legend, triangles represent extracellular cues, namely the six metabolites; squares represent the genes; and circles represent the protein products. Gray elements denote inactivity, whereas colored elements denote active components of the TRS for the given environment. Green arrows indicate that an upstream metabolite or transcription factor activates gene expression, whereas red lines indicate that the upstream metabolite or transcription factor inhibits gene expression. Lines that join together at dots denote “and” relationships within the Boolean regulatory rules, whereas lines that simply join together denote “or” relationships within the Boolean regulatory rules.
